PGBD1 (piggyBac transposable element derived 1)
Homo sapiens, CollecTRI2

Regulator class: DNA-binding transcription factor
Content: signed links from curated resources and from text mining of abstracts (ExTRI2); counts in brackets are statements of an increase or a decrease

Repressed targets (1):
- NEAT1 (nuclear paraspeckle assembly transcript 1): ExTRI2; PMID 36205081
